IL18BP: pathway-derived functional interactions
Reactome functional interaction network. Organism: Homo sapiens.

- IL18BP inhibits (-) [inhibition] IL18R1, IL18RAP.
- IL18BP inhibits (-) and is acted on by [activation, inhibition, same complex, shared input] IL18.
- IL18BP is functionally linked, without direction, to [same complex, shared input] IL37.